Candidate Homo sapiens genes, from OCR of the figure and alias matching: CCL2, CCR2, JAK2, STAT3, IL1B, CTNNB1

Caption: Pathways to inflammation mediated by EP2 and CCR2. Activation of CCR2 and EP2 receptors by their respective ligands triggers multiple intersecting biochemical pathways that converge in both the cytoplasm and nucleus to drive inflammatory gene transcription. Abbreviations: Akt, protein kinase B; AP1, activator protein 1; CCL2, chemokine ligand 2; CCR2, C-C chemokine receptor type 2; COX-2, cyclooxygenase-2; CREB, cAMP response element–binding protein; EP2, prostaglandin E2 receptor; EPAC, exchange protein directly activated by cAMP; ERK, extracellular signal–regulated kinase; IκBα, nuclear factor of kappa light polypeptide gene enhancer in B cells inhibitor alpha; IKKβ, IκB kinase; JAK, Janus kinase; MAPK, mitogen-activated protein kinase; MEK, mitogen-activated protein kinase kinase; NF-κB, nuclear factor κB; PGE2, prostaglandin E2; PI3K, phosphoinositide 3-kinase; PKA, protein kinase A; RAF, rapidly accelerated fibrosarcoma; RAS, rat sarcoma virus; STAT, signal transducer and activator of transcription. Figure created in BioRender; Varvel N. 2025. https://BioRender.com/bzee9od
Paper: Neuroinflammation and Disease: Pathways and Opportunities. Olivia Hoffman, et al. Annu Rev Pharmacol Toxicol. 2026 Jan;66(1). PMC13036645, F1
Pathway figure: Pathways to inflammation mediated by EP2 and CCR2
